Enzyme: TBK1
Organism: Homo sapiens
Modification: phosphorylation
Protein name: Serine/threonine-protein kinase TBK1

Substrates and sites (the sources may list a subunit or partner of the modifying enzyme):
1. AKT1: Thr308 [HPRD, PhosphoSite, phosphoELM]; Ser473 [HPRD, PhosphoSite, SIGNOR, phosphoELM; PMID 21329883]
2. ASB8: Ser17 [PhosphoSite]
3. DDAH2: Thr203 [PhosphoSite, SIGNOR; PMID 33850055]; Thr211 [PhosphoSite, SIGNOR; PMID 33850055]; Ser245 [PhosphoSite, SIGNOR; PMID 33850055]; Ser253 [PhosphoSite, SIGNOR; PMID 33850055]
4. E2F1: Ser332 [PhosphoSite, Sparser; PMID 26724859]
5. ESR1: Ser305 [PhosphoSite]
6. GABARAPL2: Ser87 [PhosphoSite]; Ser88 [PhosphoSite]
7. HTT: Ser13 [PhosphoSite, SIGNOR; PMID 32757223]; Ser16 [PhosphoSite]
8. IKBKB: Ser177 [HPRD, PhosphoSite, dbPTM, phosphoELM; PMID 10022904, 10195894, 10783893]; Ser181 [HPRD, PhosphoSite, dbPTM, phosphoELM; PMID 10022904, 10195894, 10783893, 16207722]; Ser670 [HPRD, PhosphoSite, phosphoELM]; Ser672 [HPRD, PhosphoSite, phosphoELM]; Ser675 [HPRD, PhosphoSite, phosphoELM]; Ser682 [HPRD, PhosphoSite, phosphoELM]; Ser689 [HPRD, phosphoELM]; Ser692 [HPRD, phosphoELM]; Ser695 [HPRD, PhosphoSite, phosphoELM]; Ser697 [HPRD, PhosphoSite, phosphoELM]; Ser705 [HPRD, phosphoELM]; Ser733 [HPRD, PhosphoSite, phosphoELM]; Ser740 [HPRD, PhosphoSite, phosphoELM]; Ser750 [HPRD, PhosphoSite, phosphoELM]
9. IRF3: Ser173 [PhosphoSite]; Ser175 [HPRD, PhosphoNetworks, PhosphoSite]; Ser385 [KEA, PhosphoSite, SIGNOR, phosphoELM; PMID 14703513, 17526488, 9463386, 18440553]; Ser386 [PhosphoSite, REACH, SIGNOR, Sparser, phosphoELM; PMID 18440553, 23746807, 27548204, 29800227, 31882361, 33476576, 33976210, 14703513, 17526488]; Ser396 [PhosphoSite, REACH, RLIMS-P, SIGNOR, Sparser; PMID 18440553, 19211767, 20532218, 22750291, 22904301, 24549848, 28159912, 29800227, 33476576, 33640867, 33710283]; Ser398 [PhosphoSite, SIGNOR; PMID 18440553]; Ser402 [PhosphoSite, REACH, SIGNOR; PMID 18440553, 20532218]; Thr404 [PhosphoSite, SIGNOR; PMID 18440553]; Ser405 [PhosphoSite, SIGNOR; PMID 18440553]
10. IRF5: Ser158 [PhosphoSite, SIGNOR, dbPTM; PMID 22412986]; Ser293 [PhosphoSite, SIGNOR, dbPTM; PMID 22412986]; Ser309 [PhosphoSite]
11. IRF7: Ser471 [PhosphoSite]; Ser472 [PhosphoSite]; Ser477 [PhosphoSite, Sparser, dbPTM; PMID 22787218, 15367631]; Ser479 [PhosphoSite, SIGNOR, Sparser, dbPTM; PMID 22787218, 15367631]; Ser484 [PhosphoSite]; Ser485 [PhosphoSite]; Ser490 [PhosphoSite]; Ser492 [PhosphoSite]
12. IRS1: Ser268 [HPRD, PhosphoSite, phosphoELM]; Ser270 [HPRD, PhosphoSite, phosphoELM]; Ser272 [HPRD, phosphoELM]; Ser274 [HPRD, PhosphoSite, phosphoELM]; Ser307 [HPRD, PhosphoSite, REACH, phosphoELM; PMID 24812431]; Ser312 [HPRD, PhosphoSite, phosphoELM]; Ser341 [HPRD, PhosphoSite, phosphoELM]; Ser345 [HPRD, PhosphoSite, phosphoELM]; Ser527 [HPRD, PhosphoSite, phosphoELM]; Ser531 [HPRD, PhosphoSite, phosphoELM]
13. IRS2: Ser304 [PhosphoSite, phosphoELM]; Ser306 [HPRD, PhosphoSite, phosphoELM]; Ser384 [HPRD, PhosphoSite, phosphoELM]; Ser388 [HPRD, PhosphoSite, phosphoELM]; Ser577 [HPRD, PhosphoSite, phosphoELM]
14. LMO7: Ser417 [PhosphoSite]
15. MAP1LC3C: Ser93 [PhosphoSite]; Ser96 [PhosphoSite]
16. MAPT: Thr30 [PhosphoSite]; Ser191 [PhosphoSite]; Ser198 [PhosphoSite]; Ser214 [PhosphoSite]; Ser285 [PhosphoSite]; Ser289 [PhosphoSite]; Ser305 [PhosphoSite]; Ser324 [PhosphoSite]; Ser356 [PhosphoSite]
17. MAVS: Ser442 [PhosphoSite]
18. MTOR: Ser2159 [PhosphoSite, REACH, SIGNOR, Sparser; PMID 29150432, 30223576, 32854217, 33411856, 34245780]
19. NFKB1: Ser924 [HPRD, PhosphoSite, phosphoELM]; Ser928 [HPRD, PhosphoSite, phosphoELM]
20. NFKBIA: Ser32 [HPRD, PhosphoSite, phosphoELM]; Ser36 [HPRD, KEA, PhosphoSite, SIGNOR, phosphoELM; PMID 10783893, 8601309, 9721103, 10398585, 10421793, 12138192, 12403772, 16007147, 7796813, 8657102, 11815618]
21. OPTN: Ser177 [HPRD, PhosphoSite, REACH, RLIMS-P, SIGNOR, Sparser, dbPTM; PMID 21617041, 21862579, 22364875, 22518139, 23178947, 23794264, 25026213, 25923723, 26101267, 26266977, 26365381, 26376340, 27086836, 27247382, 27538435, 27906974, 29282133, 29462587, 29594070, 29755463, 29971063, 30223576, 31295455, 32046060, 32442087, 32962465, 33438778, 34099552]; Ser473 [PhosphoSite, REACH, RLIMS-P, SIGNOR, Sparser; PMID 26365381, 27035970, 27086836, 29246869, 29282133, 29462587, 29594070, 29755463, 29867991, 29971063, 30294276, 32442087, 33544154]; Ser513 [PhosphoSite, REACH, SIGNOR, Sparser; PMID 21862579, 26365381, 27086836, 29246869, 29462587, 29594070, 29867991, 29971063, 33544154]
22. PBXIP1: Ser147 [PhosphoSite, SIGNOR; PMID 24488098]
23. PEBP1: Ser109 [PhosphoSite, REACH, RLIMS-P, Sparser; PMID 27753621, 31766768]
24. PELI1: Ser76 [PhosphoSite]; Thr80 [PhosphoSite]; Thr288 [PhosphoSite]; Ser293 [PhosphoSite]
25. PRPS1: Thr228 [PhosphoSite, SIGNOR; PMID 34343500]
26. PRPS2: Thr228 [PhosphoSite, SIGNOR; PMID 34343500]
27. RELA: Ser536 [HPRD, KEA, PhosphoSite, REACH, RLIMS-P, SIGNOR, Sparser, phosphoELM; PMID 10521409, 12767944, 12842894, 15128824, 15485852, 15489227, 15849198, 17562815, 19958770, 21593200, 28423339, 30791439]
28. RIPK1: Thr189 [REACH, SIGNOR, Sparser; PMID 30146158, 30467385, 34326766]
29. RPS6KB1: Thr444 [PhosphoSite]; Ser447 [PhosphoSite]
30. RPTOR: Ser877 [PhosphoSite]
31. SIKE1: Ser133 [PhosphoSite, SIGNOR; PMID 23649622]; Ser185 [PhosphoSite, SIGNOR; PMID 23649622]; Ser187 [PhosphoSite, SIGNOR; PMID 23649622]; Ser188 [PhosphoSite, SIGNOR; PMID 23649622]; Ser190 [PhosphoSite, SIGNOR; PMID 23649622]; Ser198 [PhosphoSite, SIGNOR; PMID 23649622]
32. SLC6A4: Ser13 [REACH, SIGNOR; PMID 32757223]
33. SMCR8: Ser402 [PhosphoSite, REACH, Sparser; PMID 28611593, 28696821, 29282133]; Thr796 [PhosphoSite, REACH, Sparser; PMID 28611593, 28696821]
34. SQSTM1: Ser366 [PhosphoSite, REACH, Sparser; PMID 31810986, 33142830]; Ser403 [PhosphoSite, REACH, RLIMS-P, SIGNOR, Sparser; PMID 22921120, 24818040, 25040165, 25723488, 25972374, 27005665, 27156075, 27404485, 27545679, 27846364, 28871090, 29251796, 29718959, 29930914, 29973599, 30223576, 30332964, 30939964, 31744366, 32175328, 32272761, 33691134, 34026282, 34226595]
35. STAT2: Thr404 [PhosphoSite]
36. STAT6: Ser407 [PhosphoSite, REACH, SIGNOR, Sparser; PMID 22000020, 30223576]; Tyr641 [SIGNOR; PMID 22000020]
37. STING1: Ser358 [PhosphoSite, REACH, SIGNOR, Sparser, dbPTM; PMID 18818105, 22394562, 22579474, 24929887, 25254379, 25815785]; Ser366 [PhosphoSite, REACH, Sparser; PMID 25815785, 27857881, 27863906, 29202128, 29241549, 30018345, 30193098, 30321235, 30499584, 31810986, 32532954, 32690950, 32753499, 32962465, 33133062, 33833439, 34099821, 34135889, 34142033, 34471404, 34659260, 34926445]
38. STX17: Ser202 [PhosphoSite, REACH, SIGNOR, Sparser; PMID 30827897]
39. TBK1: Ser172 [HPRD, PhosphoSite, REACH, RLIMS-P, Sparser, phosphoELM; PMID 19307177, 21145761, 23333767, 23746807, 24349538, 24549848, 24722368, 25968648, 26581300, 26656453, 28008748, 28049762, 28159912, 28822807, 32034138]
40. TICAM1: Ser210 [PhosphoSite]
41. TNIP1: Ser122 [SIGNOR; PMID 36574265]; Ser123 [SIGNOR; PMID 36574265]
42. TRIM56: Thr442 [PhosphoSite]
43. TRIP12: Ser312 [PhosphoSite]
44. XIAP: Ser430 [PhosphoSite]